sma-12 (WB:WBGene00004864)
GO-CAM causal activity model. Organism: Caenorhabditis elegans.

Annotated activities:
- WBGene00004864 acts causally upstream of or within transforming growth factor beta receptor signaling pathway [genetic interaction: PMID 12717735]
- WBGene00004864 acts causally upstream of or within multicellular organism growth [mutant phenotype: PMID 12717735]